Reaction: 3-O-Methylfluorescein (MNXM166227) + 2 H(+) (MNXM1) + phosphate (MNXM9) = 3-O-methylfluorescein 6-phosphate (MNXM36716) + H2O (WATER)
Mass and charge balanced.

The same reaction in each source database:
- SABIO-RK: H2O + 3-O-Methylfluorescein phosphate = Phosphate + 3-O-Methylfluorescein

Names: phosphoinositide 5-phosphatase; protein-tyrosine-phosphatase
EC numbers: 3.1.3.36 (phosphoinositide 5-phosphatase); 3.1.3.48 (protein-tyrosine-phosphatase)
Source identifiers: SABIO-RK 7195
MetaNetX MNXR133269
